PA5166 regulon
Pseudomonas aeruginosa PAO1, Abasy Atlas

Regulator gene: two-component response regulator

Activated targets (4):
- PA0886, C4-dicarboxylate transporter: strong evidence
- PA0885, C4-dicarboxylate transporter: strong evidence
- PA0884, C4-dicarboxylate-binding protein: strong evidence
- dctA2 (PA1183), C4-dicarboxylate transporter DctA: strong evidence
